Enzyme class EC 1.4.98.-: Oxidoreductases > Acting on the CH-NH2 group of donors > With other, known, acceptors

Members:

- EC 1.4.98.1: Transferred entry: 1.4.9.1 (methylamine dehydrogenase (amicyanin))
